MNXR157051: Propanoyl phosphate exchange

Reaction: propanoyl phosphate [side 1] = propanoyl phosphate [side 2]
Mass and charge balanced. Transport between compartments.
Compounds:
- propanoyl phosphate (MNXM1499; chebi:58933), C3H5O5P, charge -2, SMILES CCC(=O)OP(=O)([O-])[O-]

The same reaction in each source database:
- BiGG EX_ppap_e (Propanoyl phosphate exchange): Propanoyl phosphate [model boundary] = Propanoyl phosphate [extracellular]
- BiGG PPAP_Et (Propanoyl phosphate transport (transport mechanism unknown - evidence from biolog data)): Propanoyl phosphate [cytosol] = Propanoyl phosphate [extracellular]
